Organism: Burkholderia ambifaria (strain MC40-6)

Member: Phosphomethylpyrimidine synthase, gene thiC (BamMC406_1105), UniProt B1YW60, EC 4.1.99.17
  5-amino-1-(5-phospho-beta-D-ribosyl)imidazole + S-adenosyl-L-methionine = 4-amino-2-methyl-5-(phosphooxymethyl)pyrimidine + CO + 5'-deoxyadenosine + formate + L-methionine + 3 H(+) [RHEA:24840]
  Cofactors: [4Fe-4S] cluster
  Function: Catalyzes the synthesis of the hydroxymethylpyrimidine phosphate (HMP-P) moiety of thiamine from aminoimidazole ribotide (AIR) in a radical S-adenosyl-L-methionine (SAM)-dependent reaction.
  Evidence for the pathway: by sequence model

Pathway: thiamine diphosphate biosynthesis (cofactor biosynthesis) in Burkholderia ambifaria (strain MC40-6).
